Curated chemical-gene interactions, Comparative Toxicogenomics Database
Organism: Gallus gallus

The compound binds to protein:
- LYZ (PMID 28094527)

The compound results in decreased polymerization of protein:
- LYZ (PMID 28094527)

Compound: Tartrazine (MeSH D013645)
